BPGM (2,3-bisphosphoglycerate mutase)
Signalling relations curated in SPIKE. Organism: Homo sapiens.

Interacts with: GAPDH (IP) [PMID 16713569]